# iodide
Type: small molecule
Organism: Homo sapiens
Identifier: CHEBI:16382

Targets:
1. iodide (small molecule) up-regulates the activity of TPO by chemical activation. PMID 23349248
2. iodide (small molecule) up-regulates the quantity of 3,5-diiodo-L-tyrosine (small molecule) as its precursor. PMID 16098474, PMID 23349248
3. iodide (small molecule) up-regulates the quantity of 3-iodo-L-tyrosine (small molecule) as its precursor. PMID 16098474
4. iodide (small molecule) up-regulates the quantity of diiodine (small molecule) as its precursor. PMID 23349248